MNXR116145: polysialic-acid O-acetyltransferase

Reaction: acetyl-CoA + an alpha 2,8-linked polysialic acid = CoA + an alpha 2,8-linked polysialic acid acetylated at O-7
Mass and charge balanced.
EC numbers: 2.3.1.136 (polysialic-acid O-acetyltransferase)

The same reaction in each source database:
- MetaCyc POLYSIALIC-ACID-O-ACETYLTRANSFERASE-RXN: an alpha 2,8-linked polysialic acid + acetyl-CoA => an alpha 2,8-linked polysialic acid acetylated at O-7 + coenzyme A
